MNXR166278: glucuronylgalactosylproteoglycan 4-beta-N-acetylgalactosaminyltransferase

Reaction: 3-O-(beta-D-GlcA-(1->3)-beta-D-Gal-(1->3)-beta-D-Gal-(1->4)-beta-D-Xyl)-L-seryl-[protein] + UDP-N-acetyl-alpha-D-galactosamine = 3-O-(beta-D-GalNAc-(1->4)-beta-D-GlcA-(1->3)-beta-D-Gal-(1->3)-beta-D-Gal-(1->4)-beta-D-Xyl)-L-seryl-[protein] + UDP
Not balanced or not checked.
EC numbers: 2.4.1.174 (glucuronylgalactosylproteoglycan 4-beta-N-acetylgalactosaminyltransferase)

The same reaction in each source database:
- Rhea 23464: 3-O-(beta-D-GlcA-(1->3)-beta-D-Gal-(1->3)-beta-D-Gal-(1->4)-beta-D-Xyl)-L-seryl-[protein] + UDP-N-acetyl-alpha-D-galactosamine = 3-O-(beta-D-GalNAc-(1->4)-beta-D-GlcA-(1->3)-beta-D-Gal-(1->3)-beta-D-Gal-(1->4)-beta-D-Xyl)-L-seryl-[protein] + UDP + H(+)
